Reaction: formate [side 1] + butanoate [side 2] = formate [side 2] + butanoate [side 1]
Mass and charge balanced. Transport between compartments.
Compounds:
- formate (MNXM39; chebi:15740), CHO2, charge -1, SMILES [H]C(=O)[O-]
- butanoate (MNXM458; chebi:17968), C4H7O2, charge -1, SMILES CCCC(=O)[O-]

The same reaction in each source database:
- BiGG: Formate [cytosol] + Butyrate (n-C4:0) [extracellular] = Butyrate (n-C4:0) [cytosol] + Formate [extracellular]
- VMH: Butyrate [cytosol] + Formate [extracellular] => Formate [cytosol] + Butyrate [extracellular]

Names: Major Facilitator(MFS)
EC numbers: 2.A.1.13.1
Source identifiers: BiGG r2118, VMH r2118
MetaNetX MNXR106020
